MNXR174301: chondroitinsulfatase

Reaction: H(+) + sulfate + Heparin-sulfo-NGlc = Heparin-sulfo-NGlc-3S + H2O
Mass and charge balanced.
Compounds:
- H(+) (MNXM1; mnx:PROTON), H, charge 1, SMILES [H+]
- sulfate (MNXM58; chebi:16189), O4S, charge -2, SMILES O=S(=O)([O-])[O-]
- Heparin-sulfo-NGlc (MNXM738956; seedM:cpd27244), C6H10NO8S*2, charge -1, SMILES [*]O[C@H]1O[C@H](CO)[C@@H](O[*])[C@H](O)[C@H]1NS(=O)(=O)[O-]
- Heparin-sulfo-NGlc-3S (MNXM740928; seedM:cpd27245), C6H9NO11S2*2, charge -2, SMILES [*]O[C@H]1O[C@H](CO)[C@@H](O[*])[C@H](OS(=O)(=O)[O-])[C@H]1NS(=O)(=O)[O-]
- H2O (WATER; mnx:WATER), H2O, charge 0, SMILES [H]O[H]
EC numbers: 3.1.6.15 (N-sulfoglucosamine-3-sulfatase)

The same reaction in each source database:
- ModelSEED rxn17884 (chondroitinsulfatase; 3.1.6.15-RXN.c; N-sulfo-3-sulfoglucosamine 3-sulfohydrolase; N-sulfoglucosamine-3-sulfatase): H2O + Heparin-sulfo-NGlc-3S = Sulfate + H+ + Heparin-sulfo-NGlc
